Mesenchymal Stem Cells With Cancer-Associated Fibroblast-Like Phenotype Stimulate SDF-1/CXCR4 Axis to Enhance the Growth and Invasion of B-Cell Acute Lymphoblastic Leukemia Cells Through Cell-to-Cell Communication
Mesenchymal Stem Cells With Cancer-Associated Fibroblast-Like Phenotype Stimulate SDF-1/CXCR4 Axis to Enhance the Growth and Invasion of B-Cell Acute Lymphoblastic Leukemia Cells Through Cell-to-Cell Communication. Chengyun Pan, et al. Front Cell Dev Biol. 2021;9:708513. PMC8558501, F9

Mechanism diagram. MSCs with CAF-like phenotype stimulate SDF-1/CXCR4 axis to enhance the growth and invasion of B-ALL cells through cell-to-cell communication. AMD3100 reduces the secretion of MMP-9 in MSCs with CAF-like phenotype and the phosphorylation of PI3K/AKT signaling pathway on ALL cells by blocking the SDF-1/CXCR4 axis, and weakens the expression of integrin receptor α5β1 on leukemia cells to reduce the interaction between the integrin α5β1 and the increased secretion of fibronectin in MSCs with CAF-like phenotype, thereby reducing the interaction between MSCs with CAF-like phenotype and ALL cells. Regulation of ITGB1 in leukemia cells could effectively interfere with the promoting effect of MSCs with CAF-like phenotype on the adhesion, migration and invasion of leukemia cells.

Automatic matches of the figure's words to Homo sapiens gene names (unchecked): PIK3CA, PIK3CB, PIK3CD, PIK3CG, PIK3R3, PIK3R4, PIK3R5, PIK3R6, PIK3R1, PIK3R2, AKT1, AKT2, AKT3, CXCR4, CXCL12, MSC, SLC25A37, MMP9
